Receptor: Bst1
Organism: Mus musculus
Protein name: ADP-ribosyl cyclase/cyclic ADP-ribose hydrolase 2

Ligands in cell-cell communication lists:
- Scrg1 (Scrapie-responsive protein 1): listed by ConnectomeDB2025; inferred from the human pair; PMID 24413464